An enzyme

Reaction
* carbamoyl phosphate + putrescine = phosphate + N-carbamoylputrescine

Reactions in KEGG
* Carbamoyl phosphate + Putrescine <=> Orthophosphate + N-Carbamoylputrescine (R01399)

Substrates
* carbamoyl phosphate; putrescine

Products
* phosphate; N-carbamoylputrescine

Name of this enzyme: putrescine carbamoyltransferase
EC 2.1.3.6
Class: Transferases > Transferring one-carbon groups > Carboxy- and carbamoyltransferases
Systematic name: carbamoyl-phosphate:putrescine carbamoyltransferase
Also called: PTCase; putrescine synthase; putrescine transcarbamylase

Comment
* The plant enzyme also catalyses the reactions of EC 2.1.3.3 ornithine carbamoyltransferase, EC 2.7.2.2 carbamate kinase and EC 3.5.3.12 agmatine deiminase, thus acting as putrescine synthase, converting agmatine [(4-aminobutyl)guanidine] and ornithine into putrescine and citrulline, respectively.

Orthologs
* putrescine carbamoyltransferase (ptcA, K13252)

History
* EC 2.1.3.6 created 1976

References
* Roon RJ and Barker HA. Fermentation of agmatine in Streptococcus faecalis: occurrence of putrescine transcarbamoylase. J Bacteriol 109:44-50 (1972) PMID:4621632
* Srivenugopal KS and Adiga PR. Enzymic conversion of agmatine to putrescine in Lathyrus sativus seedlings. Purification and properties of a multifunctional enzyme (putrescine synthase). J Biol Chem 256:9532-41 (1981) PMID:6895223
